Regulon: LiuR regulon
Organism: Roseovarius nubinhibens ISM
Source: RegPrecise 3
Regulator type: Transcription factor
Regulation mode: repressor
Size: 6 genes in 1 operons
Method: comparative genomics reconstruction; positions are relative to the first gene's start codon
Biological process: Branched-chain amino acid degradation
Regulator family: MerR
Regulator locus tag: ISM_02035
Regulog: LiuR - Rhodobacterales

Regulated operons:
Operon liuR-acdH-ISM_02045-PF04828-acdA-acdB
  Site: ACTTACGTAAACGTCAAT at -79 (score 5.8)
  liuR (ISM_02035): Predicted transcriptional regulator LiuR of leucine degradation pathway, MerR family
  acdH (ISM_02040): Acyl-CoA dehydrogenase (EC 1.3.99.3)
  ISM_02045: hypothetical protein
  PF04828 (ISM_02050): Glutathione S-transferase, unnamed subgroup (EC 2.5.1.18)
  acdA (ISM_02055): 3-ketoacyl-CoA thiolase (EC 2.3.1.16) @ Acetyl-CoA acetyltransferase (EC 2.3.1.9)
  acdB (ISM_02060): Enoyl-CoA hydratase [isoleucine degradation] (EC 4.2.1.17) / 3-hydroxyacyl-CoA dehydrogenase (EC 1.1.1.35) / 3-hydroxybutyryl-CoA epimerase (EC 5.1.2.3)
